Pathway figure: Schematic model for BA-TPQ-induced MCF7 cell apoptosis
Paper: Identification of the ZAK-MKK4-JNK-TGFβ Signaling Pathway as a Molecular Target for Novel Synthetic Iminoquinone Anticancer Compound BA-TPQ. Deng Chen, et al. Curr Cancer Drug Targets. 2013 Jul;13(6):651-660. PMC6705132, F7
Candidate Homo sapiens genes, from OCR of the figure and alias matching: ATF3, JUN, DDIT3

Caption: BA-TPQ activates ZAK through an unknown mechanism. The activated ZAK phosphorylates MKK4, leading to the activation of JNK pathway. Then, the activated JNK up-regulates the expression of Jun, ATF3, DDIT3, and TGFβ signaling to induce apoptosis.
